a CcmE-[c-type cytochrome--CcmH disulfide] complex (cpd48706) in ModelSEED biochemistry

formula C66H74FeN18O15R10S4, charge 3; SMILES *[NH2+]C(CS)C(=O)NC(*)C(=O)NC(*)C(=O)NC(CSSC[C@H]([NH2+]*)C(=O)N[C@@H](*)C(=O)NC(*)C(=O)N[C@@H](CSC(C)C1=C(C)C2=Cc3c(CCn4cncc4C[C@H]([NH2+]*)C(*)=O)c(C)c4[n]3[Fe-]35[n]6c(c(C)c(CCC(=O)[O-])c6=CC6=[N+]3C(=C4)C(C)=C6CCC(=O)[O-])=CC1=[N+]25)C(=O)N[C@@H](Cc1c[nH]c[nH+]1)C(=O)O*)C(*)=O

MetaCyc CytC-CcmH-Heme-CcmE

Formed in:
- a heme(III)-bound CcmE protein + an apo-[c-type cytochrome]--CcmH disulfide <=> a CcmE-[c-type cytochrome--CcmH disulfide] complex (rxn57972)
Consumed in:
- ETR-Quinols + a CcmE-[c-type cytochrome--CcmH disulfide] complex + a CcmG protein with reduced cysteine residues <=> Cytochromes-c + Semiquinones + a c-type cytochrome biogenesis protein CcmE + a CcmH-CcmG disulfide (rxn58258)